ICI 164384
KEGG compound C14758
Also called: N-n-Butyl-N-methyl-11-[3,17beta-dihydroxyestra-1,3,5(10)-trien-7alpha-yl]undecanamide

[Properties]
- Formula: C34H55NO3
- Exact mass: 525.4182
- Mol weight: 525.80

[Cross-references]
- CAS: 98007-99-9
- PubChem: 17395756
- PDB-CCD: AOE[PDBj]
- NIKKAJI: J367.470C
